The Calcium Load-activated Calcium Channel (CLAC) Family (TC 1.A.106)

Transporter Classification Database family. Class 1: Channels/Pores; subclass 1.A: α-Type Channels. 17 transport systems.

1.A.106.1.1  The Transmembrane and coiled-coil domains protein 1 (TMCO1, TMCC4, PNAS-10, PNAS-136, UNQ155) of 188 aas and 3 TMSs. It is an ER transmembrane protein that actively prevents Ca2+ stores from overfilling, acting as a "Cacium Load-activated Calcium channel" or ""CLAC"" channel. TMCO1 undergoes reversible homotetramerization in response to ER Ca2+ overloading and disassembly upon Ca2+ depletion to form a Ca2+-selective ion channel as demonstrated in liposomes (Wang et al. 2016). TMCO1 knockout mice reproduce the main clinical features of human cerebrofaciothoracic (CFT) dysplasia spectrum, a developmental disorder linked to TMCO1 dysfunction, and exhibit severe mishandling of ER Ca2+ in cells (Alanay et al. 2014). Thus, TMCO1 provides a protective mechanism to prevent overfilling of ER stores with calcium ions (Wang et al. 2016). It regulates Ca2+ stores in granulosa cells (Sun et al. 2018). TMCO1-mediated Ca2+ leak underlies osteoblast functions via CaMKII signaling (Li et al. 2019). The TMCO1 gene is a tumor suppressor in urinary bladder urothelial carcinomas (UBUC). TMCO1 dysregulates cell-cycle progression via suppression of the AKT pathway, and S60 of the TMCO1 protein is crucial for its tumor-suppressor roles (Li et al. 2017). Batchelor-Regan et al. 2021 published a short review about the clinical and scientific advances made with TMCO1. Ca2+ homeostasis maintained by TMCO1 underlies corpus callosum development via ERK signaling (Yang et al. 2022). A mechanism of metformin action, restoring cellular ER homeostasis, enabled the development of a nanocarrier-mediated ER targeting strategy for remodeling diabetic periodontal tissue (Zhong et al. 2022). TMCO1 regulates cell proliferation, metastasis and EMT signaling through CALR, promoting ovarian cancer progression and cisplatin resistance (Sun et al. 2024). TMCO1 is a crucial regulator of ovarian cancer progression, influencing VDAC1 through CALR and impacting diverse cellular processes (Sun et al. 2024). Mutation or deficiency of TMCO1 correlateS with several diseases, including cerebro-facio-thoracic dysplasia (CFTD), glaucoma, premature ovarian failure (POF), osteoporosis, and cancer (Wang et al. 2025).
  Example: TMCO1, a CLAC channel of Homo sapiens
  Substrates: calcium(2+)
  Protein: TMCO1 (Q9UM00) - Calcium load-activated calcium channel - Homo sapiens (Human) - 3 TMS - Endoplasmic reticulum membrane / Multi-pass membrane protein
  Structures: 6W6L

1.A.106.1.2  TMCO1 of 183 aas and 3 TMSs
  Example: TMCo1 of Hydra vulgaris (Hydra) (Hydra attenuata)
  Protein: T2M3W4 - Transmembrane and coiled-coil domain-containing protein 1 - Hydra vulgaris (Hydra) - 3 TMS

1.A.106.1.3  TMCO1 or Anon-37B-2(TUB2, TuB2, Tu37B2) of 177 aas (Q8IA62) or 183 aas (Q9VJ11) and 3 TMSs. It is a calcium-selective channel required to prevent calcium stores from overfilling.
  Example: TMCO1 of Drosophila melanogaster (Fruit fly)
  Substrates: calcium ion
  Protein: Q8IA62 - TU37B2 - Drosophila melanogaster (Fruit fly) - 3 TMS

1.A.106.1.4  TMCO1 of 177 aas and 3 TMSs
  Example: TMCO1 of Schistosoma japonicum (Blood fluke)
  Protein: Q5DF80 - SJCHGC04441 protein - Schistosoma japonicum (Blood fluke) - 3 TMS

1.A.106.1.5  TMCO1 homologue of 201 aas and 3 TMSs
  Example: TMCO1 homologue of Toxoplasma gondii
  Protein: B9PJV3 - Putative integral membrane protein - Toxoplasma gondii (strain ATCC 50861 / VEG) - 3 TMS

1.A.106.1.6  Uncharacterized protein of 199 aas and 3 TMSs
  Example: UP of Zea mays (Maize)
  Protein: LOC100382332 (C0P6N0) - Uncharacterized protein - Zea mays (Maize) - 3 TMS

1.A.106.1.7  Uncharacterized protein of 219 aas and 3 TMSs
  Example: UP of Eimeria tenella (Coccidian parasite)
  Protein: U6KQS3 - Uncharacterized protein - Eimeria tenella (Coccidian parasite) - 3 TMS

1.A.106.1.8  Uncharacterized protein of 196 aas and 3 TMSs
  Example: UP of Arabidopsis thaliana
  Protein: G8LDF3 - Uncharacterized protein - Enterobacter cloacae EcWSU1

1.A.106.1.9  Uncharacterized TMCO1 homologue of 192 aas and 3 TMSs.
  Example: UP of Chlamydomonas reinhardtii
  Protein: CHLRE_03g182900v5 (A8JH74) - Predicted protein - Chlamydomonas reinhardtii - 3 TMS

1.A.106.1.10  Uncharacterized CLAC channel of 176 aas and 3 TMSs. It appears to be a calcium-selective channel required to prevent calcium stores from overfilling.
  Example: CLAC channel of Entamoeba histolytica
  Substrates: calcium ion
  Protein: C4LY15 - Calcium load-activated calcium channel - Entamoeba histolytica - 3 TMS

1.A.106.1.11  Calcium load-activated calcium channel homolog, TMCO1, of 186 aas and 3 TMSs. The low resolution 3-dimensional structure of DdTMCO1 has been determined by solution NMR (Zhang et al. 2020).
  Example: TMCO1 of Dictyostelium discoideum (Slime mold)
  Substrates: calcium(2+)
  Protein: tmco1 (Q54TU8) - Calcium load-activated calcium channel homolog - Dictyostelium discoideum (Social amoeba) - 3 TMS - Endoplasmic reticulum membrane / Multi-pass membrane protein

1.A.106.1.12  Calcium load-activated calcium channel, TMCO1, of 189 aas and 2 or 3 TMSs (Wunderlich 2022).
  Example: TMCO1 of Plasmodium falciparum
  Substrates: calcium(2+)
  Protein: TMCO1 (Q8ID84) - Calcium load-activated calcium channel - Plasmodium falciparum (isolate 3D7) - 2 TMS - Endoplasmic reticulum membrane / Multi-pass membrane protein

1.A.106.2.1  TMCO1 homologue of 167 aas and 3 TMSs
  Example: TMCO1 homologue of Korarchaeum cryptofilum
  Protein: B1L790 - Membrane protein-like protein - Korarchaeum cryptofilum (strain OPF8) - 3 TMS

1.A.106.2.2  Uncharacterized protein of 174 aas and 3 TMSs
  Example: UP of Thermococcus nautili
  Protein: W8PP26 - Putative membrane protein - Thermococcus nautili - 3 TMS

1.A.106.2.3  Uncharacterized protein of 191 aas and 3 TMSs.
  Example: UP of Methanobrevibacter smithii
  Protein: A5UL63 - Conserved hypothetical membrane protein Msm_0736 - Methanobrevibacter smithii (strain PS / ATCC 35061 / DSM 861) - 3 TMS

1.A.106.2.4  Uncharacterized protein of 301 aas and 4 TMSs
  Example: UP of Halorubrum saccharovorum
  Protein: M0E5W6 - Uncharacterized protein - Halorubrum saccharovorum DSM 1137 - 4 TMS

1.A.106.2.5  Uncharactized protein of 193 aas and 3 or 4 TMSs
  Example: UP of Ferroglobus placidus
  Protein: D3RXV6 - Uncharacterized protein - Ferroglobus placidus (strain DSM 10642 / AEDII12DO) - 4 TMS